Efferocytosis in health and disease
Efferocytosis in health and disease. Amanda C. Doran, et al. Nat Rev Immunol. ;20(4):254-267. PMC7667664, Fig. 3 |

Efferocytosis can mediate host defence against pathogens in some settings but, in other settings, efferocytosis can be usurped by pathogens to promote their spread. Several examples are illustrated. a | Engulfment of infected apoptotic cells by macrophages leads to bacterial killing and prevents secondary necrosis of the infected cells, thereby preventing bacterial release. b | A similar pathway occurs when certain bacteria induce pyroptosis in infected cells, in which pore-induced intracellular traps (PITs) in these cells are recognized by efferocytosis receptors. c | Other types of bacteria, such as methicillin-resistant Staphylococcus aureus (MRSA), can evade efferocytic uptake and killing by inducing expression of the don’t-eat-me signal CD47 on the cells they infect. Efferocytosis of infected cells by dendritic cells can also participate in host defence (not shown). d | Recognition and internalization of herpes simplex virus 1 (HSV-1)-infected apoptotic cells by a protein complex comprising AXL, low-density lipoprotein receptor-related protein 1 (LRP1) and RAN-binding protein 9 (RANBP9) leads to cross-presentation of viral antigen on MHC class I molecules and subsequent generation of antiviral CD8+ T cells. Other types of effector T cells are activated by dendritic cells engulfing bacteria-infected apoptotic cells. e | Pathogen-associated molecular patterns (PAMPs) expressed on infected apoptotic cells activate the production of IL-6 and transforming growth factor-β (TGFβ) via Toll-like receptors (TLRs), which promotes the differentiation of CD4+ T cells to IL-17-producing T helper cells (TH17 cells) and suppresses the generation of regulatory T cells (Treg cells). f | TH17 cells are also activated by prostaglandin E2 (PGE2) resulting from the engulfment of apoptotic cells. COX2, cyclooxygenase 2; GAS6, growth arrest-specific protein 6; Mtb, Mycobacterium tuberculosis; SIRPα, signal-regulatory protein-α; TCR, T cell receptor.

Text mining of the figure suggests these Homo sapiens genes: CD4, CD47, GAS6, AXL, MT-CO2, LRP1, RANBP9
